SUSD5 (Homo sapiens): relations recorded in Comparative Toxicogenomics Database
Gene-to-gene relations here were derived automatically, often by joining two papers through a shared chemical. They need not mean that one gene acts on the other.

SUSD5 has its expression controlled by TGFB1 [PMID 30165855].
SUSD5 has its state changed by OGA.
SUSD5 is affected by 17beta-estradiol [PMID 30165855]; 2,2',4,4'-Tetrabromodiphenyl ether [PMID 19095052]; Arsenic Trioxide [PMID 15761015]; CGP 52608 [PMID 28238834]; FR900359 [PMID 37730182]; N(alpha)-methyl-L-tryptophan [PMID 31054353]; Resveratrol [PMID 23557933]; benzo[a]pyrene [PMID 27901495]; bis(2-ethylhexyl) phthalate [PMID 31163220]; cadmium atom [PMID 21120746]; enzalutamide [PMID 30940724]; enzyme inhibitor [PMID 23301498]; isotretinoin [PMID 20436886]; methylmercury chloride [PMID 28001369]; methylparaben [PMID 31745603]; nickel atom [PMID 25583101]; potassium chromate [PMID 22714537]; ribonucleotide; silicon dioxide [PMID 25895662]; testosterone [PMID 33359661]; trichostatin A [PMID 24935251]; valproic acid [PMID 23179753, 24383497, 24935251, 25979313, 29154799].
SUSD5 is in a complex with RORA.